pervanadate
Cricetulus griseus, Comparative Toxicogenomics Database, MeSH C076715

Pervanadate affects the localization of protein:
- SLC2A4 (PMID 22384078)

Interactions in context:
- pervanadate promotes the reaction [INS protein affects the localization of SLC2A4 protein] (PMID 22384078)
